Suppression of immune system contributes to abnormal foraging and leads to colony loss/failure
Adverse outcome pathway 85, AOP-Wiki. Short name: Immune system - Colony loss 2

Events in order:
1. Key event: Suppression, Immune system [individual level]
2. Key event: Increased, Viral susceptibility [individual level]
3. Key event: Abnormal, Foraging activity and behavior [individual level]
4. Adverse outcome: Decrease, Number of worker bees [population level]
5. Adverse outcome: Death/Failure, Colony [population level]

Causal links:
- Suppression, Immune system -> Increased, Viral susceptibility (adjacent)
- Increased, Viral susceptibility -> Abnormal, Foraging activity and behavior (adjacent)
- Abnormal, Foraging activity and behavior -> Decrease, Number of worker bees (adjacent)
- Decrease, Number of worker bees -> Death/Failure, Colony (adjacent)

Taxa (evidence): Honey bee